EC 1.14.13.113: FAD-dependent urate hydroxylase (BRENDA)
Synonyms: FAD-dependent urate oxidase, flavin adenine dinucleotide-dependent urate oxidase, HpxO, HpxO enzyme, HpyO, urate hydroxylase, XCC0279
MetaCyc pathways: urate conversion to allantoin II

Protein:
- Klebsiella pneumoniae [O'Leary 2009]
- hpxO (A6T923); Klebsiella pneumoniae, Klebsiella pneumoniae ATCC 700721 [Hicks 2013]
- hpxO (B5B0J6); Klebsiella oxytoca, Klebsiella oxytoca M5al [Pope 2008]
- hpyO (Q8PDQ6); Xanthomonas campestris [Michiel 2012]

Natural substrates and products:
- urate oxidase can catalyze the slow conversion of NADPH to NADP+ in the absence of urate; Klebsiella pneumoniae [O'Leary 2009]
- urate + NADH + H+ + O2 -> 5-hydroxyisourate + NAD+ + H2O; Klebsiella pneumoniae, Klebsiella pneumoniae ATCC 700721 [Hicks 2013]
- urate + NADH + H+ + O2 -> 5-hydroxyisourate + NAD+ + H2O (part of the purine catabolic pathway); Klebsiella oxytoca, Klebsiella oxytoca M5al [Pope 2008]
- urate + NADH + H+ + O2 -> 5-hydroxyisourate + NAD+ + H2O (part of the purine catabolic pathway; product: unstable in aqueous buffer, hydrolyzing spontaneously to 2-oxo-4-hydroxy-4-carboxy-5-ureidoimidazoline); Klebsiella pneumoniae [O'Leary 2009]
- urate + NADH + H+ + O2 -> 5-hydroxyisourate + NAD+ + H2O (the enzyme is slightly more efficient (about 2.6times) with NADPH than NADH); Xanthomonas campestris [Michiel 2012]
- urate + NADPH + H+ + O2 -> 5-hydroxyisourate + NADP+ + H2O (the enzyme is slightly more efficient (about 2.6times) with NADPH than NADH); Xanthomonas campestris [Michiel 2012]

Substrates and products:
- urate + NADH + H+ + O2 -> 5-hydroxyisourate + NAD+ + H2O (urate hydroxylase shows selectivity (V/K ratio of 10) for NADH over NADPH; product: unstable in aqueous buffer, hydrolyzing spontaneously to 2-oxo-4-hydroxy-4-carboxy-5-ureidoimidazoline); Klebsiella pneumoniae [O'Leary 2009]

Cofactors:
- FAD; Klebsiella pneumoniae [Hicks 2013]
- FAD (dependent on); Klebsiella pneumoniae [Hicks 2013]
- FAD (dependent on, cannot be replaced by FMN nor by riboflavin); Xanthomonas campestris [Michiel 2012]
- FAD (the enzyme is a flavoprotein); Klebsiella pneumoniae [O'Leary 2009]
- NADH (the enzyme is slightly more efficient (about 2.6times) with NADPH than NADH); Xanthomonas campestris [Michiel 2012]
- NADH (the enzyme shows selectivity (V/K ratio of 10) for NADH over NADPH); Klebsiella pneumoniae [O'Leary 2009]
- NADPH (the enzyme is slightly more efficient (about 2.6times) with NADPH than NADH); Xanthomonas campestris [Michiel 2012]
- NADPH (the enzyme shows selectivity (V/K ratio of 10) for NADH over NADPH); Klebsiella pneumoniae [O'Leary 2009]

KM:
- 0.024 mM for NADH (in 50 mM K2HPO4/NaH2PO4, pH 8.0, at 25°C); Xanthomonas campestris [Michiel 2012]
- 0.029 mM for Urate (in 50 mM K2HPO4/NaH2PO4, pH 8.0, at 25°C); Xanthomonas campestris [Michiel 2012]
- 0.042 mM for Urate (pH 8.0, cosubstrate 1.5 mM NADH); Klebsiella pneumoniae [O'Leary 2009]
- 0.042 mM for Urate (wild type enzyme, in 0.1 M potassium phosphate buffer (pH 8.0), at 25°C); Klebsiella pneumoniae [Hicks 2013]
- 0.042 mM for Urate (wild-type, pH 8.0, 25°C); Klebsiella pneumoniae [Hicks 2013]
- 0.055 mM for NADPH (in 50 mM K2HPO4/NaH2PO4, pH 8.0, at 25°C); Xanthomonas campestris [Michiel 2012]
- 0.09 mM for Urate (mutant enzyme Y216F, in 0.1 M potassium phosphate buffer (pH 8.0), at 25°C); Klebsiella pneumoniae [Hicks 2013]
- 0.1 mM for NADH (mutant Y216F, pH 8.0, 25°C); Klebsiella pneumoniae [Hicks 2013]
- 0.1 mM for NADH (mutant enzyme Y216F, in 0.1 M potassium phosphate buffer (pH 8.0), at 25°C); Klebsiella pneumoniae [Hicks 2013]
- 0.5 mM for NADH (wild type enzyme, in 0.1 M potassium phosphate buffer (pH 8.0), at 25°C); Klebsiella pneumoniae [Hicks 2013]
- 0.5 mM for NADH (wild-type, pH 8.0, 25°C); Klebsiella pneumoniae [Hicks 2013]
- 0.64 mM for NADH (mutant R204Q, pH 8.0, 25°C); Klebsiella pneumoniae [Hicks 2013]
- 0.64 mM for NADH (mutant enzyme R204Q, in 0.1 M potassium phosphate buffer (pH 8.0), at 25°C); Klebsiella pneumoniae [Hicks 2013]
- 0.9 mM for Urate (mutant Y216F, pH 8.0, 25°C); Klebsiella pneumoniae [Hicks 2013]

kcat:
- 0.19 s-1 for NADH (in 50 mM K2HPO4/NaH2PO4, pH 8.0, at 25°C); Xanthomonas campestris [Michiel 2012]
- 0.26 s-1 for NADH (mutant enzyme R204Q, in 0.1 M potassium phosphate buffer (pH 8.0), at 25°C); Klebsiella pneumoniae [Hicks 2013]
- 0.26 s-1 for Urate (mutant R204Q, pH 8.0, 25°C); Klebsiella pneumoniae [Hicks 2013]
- 0.26 s-1 for Urate (mutant enzyme R204Q, in 0.1 M potassium phosphate buffer (pH 8.0), at 25°C); Klebsiella pneumoniae [Hicks 2013]
- 1.06 s-1 for Urate (in 50 mM K2HPO4/NaH2PO4, pH 8.0, at 25°C); Xanthomonas campestris [Michiel 2012]
- 1.14 s-1 for NADPH (in 50 mM K2HPO4/NaH2PO4, pH 8.0, at 25°C); Xanthomonas campestris [Michiel 2012]
- 42 s-1 for NADH (wild type enzyme, in 0.1 M potassium phosphate buffer (pH 8.0), at 25°C); Klebsiella pneumoniae [Hicks 2013]
- 42 s-1 for Urate (pH 8.0, 1.5 mM NADH as cosubstrate); Klebsiella pneumoniae [O'Leary 2009]
- 42 s-1 for Urate (wild type enzyme, in 0.1 M potassium phosphate buffer (pH 8.0), at 25°C); Klebsiella pneumoniae [Hicks 2013]
- 42 s-1 for Urate (wild-type, pH 8.0, 25°C); Klebsiella pneumoniae [Hicks 2013]
- 8.4 s-1 for NADH (mutant enzyme Y216F, in 0.1 M potassium phosphate buffer (pH 8.0), at 25°C); Klebsiella pneumoniae [Hicks 2013]
- 8.4 s-1 for Urate (mutant Y216F, pH 8.0, 25°C); Klebsiella pneumoniae [Hicks 2013]
- 8.4 s-1 for Urate (mutant enzyme Y216F, in 0.1 M potassium phosphate buffer (pH 8.0), at 25°C); Klebsiella pneumoniae [Hicks 2013]

kcat/KM:
- 0.1 mM-1 s-1 for NADH (mutant R204Q, pH 8.0, 25°C); Klebsiella pneumoniae [Hicks 2013]
- 1 mM-1 s-1 for NADH (mutant enzyme R204Q, in 0.1 M potassium phosphate buffer (pH 8.0), at 25°C); Klebsiella pneumoniae [Hicks 2013]
- 1000 mM-1 s-1 for Urate (wild type enzyme, in 0.1 M potassium phosphate buffer (pH 8.0), at 25°C); Klebsiella pneumoniae [Hicks 2013]
- 1000 mM-1 s-1 for Urate (wild-type, pH 8.0, 25°C); Klebsiella pneumoniae [Hicks 2013]
- 125 mM-1 s-1 for NADH (wild type enzyme, in 0.1 M potassium phosphate buffer (pH 8.0), at 25°C); Klebsiella pneumoniae [Hicks 2013]
- 125 mM-1 s-1 for NADH (wild-type, pH 8.0, 25°C); Klebsiella pneumoniae [Hicks 2013]
- 21 mM-1 s-1 for NADPH (in 50 mM K2HPO4/NaH2PO4, pH 8.0, at 25°C); Xanthomonas campestris [Michiel 2012]
- 37 mM-1 s-1 for Urate (in 50 mM K2HPO4/NaH2PO4, pH 8.0, at 25°C); Xanthomonas campestris [Michiel 2012]
- 7.9 mM-1 s-1 for NADH (in 50 mM K2HPO4/NaH2PO4, pH 8.0, at 25°C); Xanthomonas campestris [Michiel 2012]
- 84 mM-1 s-1 for NADH (mutant Y216F, pH 8.0, 25°C); Klebsiella pneumoniae [Hicks 2013]
- 84 mM-1 s-1 for NADH (mutant enzyme Y216F, in 0.1 M potassium phosphate buffer (pH 8.0), at 25°C); Klebsiella pneumoniae [Hicks 2013]
- 93 mM-1 s-1 for Urate (mutant Y216F, pH 8.0, 25°C); Klebsiella pneumoniae [Hicks 2013]
- 93 mM-1 s-1 for Urate (mutant enzyme Y216F, in 0.1 M potassium phosphate buffer (pH 8.0), at 25°C); Klebsiella pneumoniae [Hicks 2013]

Variants:
- R204Q (the mutation leading to strongly decreased activity results in the uncoupling of nicotinamide adenine dinucleotide oxidation from uric acid hydroxylation); Klebsiella pneumoniae [Hicks 2013]
- R204Q (variant results in the uncoupling of nicotinamide adenine dinucleotide oxidation from uric acid hydroxylation. This suggests that Arg204 facilitates the deprotonation of uric acid, activating it for the oxygen transfer); Klebsiella pneumoniae [Hicks 2013]
- Y216F (about 10% of wild-type catalytic efficiency); Klebsiella pneumoniae [Hicks 2013]
- Y216F (the mutant shows decreased activity compared to the wild type enzyme); Klebsiella pneumoniae [Hicks 2013]

Subunits:
- homodimer (2 * 52000, SDS-PAGE); Xanthomonas campestris [Michiel 2012]
- homodimer (2 * 52519, calculated from amino acid sequence); Xanthomonas campestris [Michiel 2012]
- monomer; Klebsiella pneumoniae [Hicks 2013]

Molecular weight:
- 45000 Da (recombinant enzyme including the affinity tag, determined by SDS-PAGE); Klebsiella pneumoniae [O'Leary 2009]
- 52000 Da (2 * 52000, SDS-PAGE); Xanthomonas campestris [Michiel 2012]
- 52519 Da (2 * 52519, calculated from amino acid sequence); Xanthomonas campestris [Michiel 2012]

pH optimum:
- 8 (assay at); Klebsiella pneumoniae [O'Leary 2009]

Crystal structure:
- hanging drop vapor diffusion method, using 0.05 M KH2PO4 and 20% (w/v) PEG 8000; Klebsiella pneumoniae [Hicks 2013]
- structures of enzyme with and without uric acid at 2.0 and 2.2 A, respectively, and of the R204Q variant at 2.0 A resolution in the absence of uric acid. The variant structure is very similar to that of wild-type HpxO except for the conformation of Arg103, which interacts with FAD in the variant but not in the wild-type structure. The R204Q variant results in the uncoupling of nicotinamide adenine dinucleotide oxidation from uric acid hydroxylation. This suggests that Arg204 facilitates the deprotonation of uric acid, activating it for the oxygen transfer; Klebsiella pneumoniae [Hicks 2013]

Cloning:
- cloning and heterologous overexpression as N-terminally six-His tagged protein; Klebsiella pneumoniae [O'Leary 2009]
- expressed in Acinetobacter baylyi strain ADP1; Xanthomonas campestris [Michiel 2012]
- expressed in Escherichia coli; Klebsiella pneumoniae [Hicks 2013]

Purification:
- enzyme is purified by Ni2+-nitrilotriacetic acid chromatography; Klebsiella pneumoniae [O'Leary 2009]
- nickel affinity chromatography; Klebsiella pneumoniae [Hicks 2013]

Names used:
- FAD-dependent urate oxidase; Klebsiella pneumoniae [O'Leary 2009]
- flavin adenine dinucleotide-dependent urate oxidase; Klebsiella pneumoniae [Hicks 2013]
- HpxO; Klebsiella pneumoniae, Xanthomonas campestris [O'Leary 2009, Hicks 2013, Michiel 2012]
- HpxO enzyme; Klebsiella oxytoca [Pope 2008]
- HpyO (isoform); Xanthomonas campestris [Michiel 2012]
- urate hydroxylase; Xanthomonas campestris [Michiel 2012]
- XCC0279; Xanthomonas campestris [Michiel 2012]

References:
[Pope 2008] Pope, S.D.; Chen, L.L.; Stewart, V. Purine utilization by Klebsiella oxytoca M5al: genes for ring-oxidizing and -opening enzymes (2008), J. Bacteriol., 191, 1006-1017.
[O'Leary 2009] O'Leary, S.E.; Hicks, K.A.; Ealick, S.E.; Begley, T.P. Biochemical characterization of the HpxO enzyme from Klebsiella pneumoniae, a novel FAD-dependent urate oxidase (2009), Biochemistry, 48, 3033-3035.
[Hicks 2013] Hicks, K.A.; OLeary, S.E.; Begley, T.P.; Ealick, S.E. Structural and mechanistic studies of HpxO, a novel flavin adenine dinucleotide-dependent urate oxidase from Klebsiella pneumoniae (2013), Biochemistry, 52, 477-487.
[Michiel 2012] Michiel, M.; Perchat, N.; Perret, A.; Tricot, S.; Papeil, A.; Besnard, M.; de Berardinis, V.; Salanoubat, M.; Fischer, C. Microbial urate catabolism: characterization of HpyO, a non-homologous isofunctional isoform of the flavoprotein urate hydroxylase HpxO (2012), Environ. Microbiol. Rep., 4, 642-647.